microRNA: hsa-miR-8055
Species: Homo sapiens
Database: miRTarBase
Content: experimentally tested microRNA to target interactions; genes are those of the organism named

Repressed targets with strong evidence (1):
- TP53INP1 (tumor protein p53 inducible nuclear protein 1): Luciferase reporter assay, Western blotting, Immunoprecipitaion (IP), Immunohistochemistry (IHC), qRT-PCR; PMID 33117693

Weak evidence from HITS-CLIP, PMID 19536157 (8):
- C10orf71 (chromosome 10 open reading frame 71)
- TNS1 (tensin 1)
- KCNRG (potassium channel regulator)
- GLUL (glutamate-ammonia ligase)
- GCH1 (GTP cyclohydrolase 1)
- POLQ (DNA polymerase theta)
- USP6NL (USP6 N-terminal like)
- MPLKIP (M-phase specific PLK1 interacting protein)

Weak evidence from HITS-CLIP, PMID 21572407 (2):
RRP7A, ORAI2

Weak evidence from HITS-CLIP, PMID 22927820 (3):
ACOT9, GJD2, MKLN1

Weak evidence from HITS-CLIP, PMID 23313552 (7):
C3orf36, CALU, HIF1A, MDM2, PCDHB11, PDP2, ZNF99

Weak evidence from HITS-CLIP, PMID 23824327 (118):
DAAM1, FBXL2, MTMR10, GARIN1A, CCDC77, BMPR1A, CPE, KLF2, NFKBID, KBTBD6, CLIC6, PDZD2, SLC35B4, RANGAP1, SPTLC2, AMD1, YARS2, PCYOX1, RTTN, MAN1C1, CALCOCO2, ADAT1, ANKRD9, ICOSLG, SH2D4A,
AGO3, LRAT, ELP2, ZNF554, PPT1, HYPK, LRRC2, MTO1, PLAAT3, BIVM, APBB3, LEAP2, OMA1, ADCYAP1R1, DDX53, ZNF285, HMGCS1, MBD1, TEAD3, CD86, CD82, UBE2G2, MAPK14, GMCL1, NIPAL3,
NIFK, ZNF419, GGCX, ISCA2, LPP, DNAAF10, SETD5, FSD2, RAB27A, TMX4, SAR1A, SRARP, IMPA2, TRPM7, SMOC2, KIAA0930, PLEKHM3, SLC25A33, PDE4C, CERS4, MSANTD2, SNAP29, PXMP4, AK1, SLC35E1,
TIMM8A, RBBP4, ZNF573, C1QTNF6, ACTR1A, ANKS6, TTF2, ACSM2A, DCTN6, UNKL, TBC1D25, FASTKD4, PIWIL1, TRIM65, SLC25A16, SLC35F6, GSPT1, RSKR, CBS, GTF2H5, ZNF429, YIPF4, SRFBP1, C1orf50, ZNF440,
SF3A3, ADAMTS4, CD226, ACO1, ZNF845, FGD6, SLC16A1, CCR6, THAP1, PAN2, BRI3BP, EMCN, UBE2V2, IL10RB, SCN2B, ZXDA, STRN3, SUB1

Weak evidence from HITS-CLIP, PMID 27418678 (116):
ABL2 ACOT2 ADAM12 AKAP5 AKR7A2 ANKS4B AP1S1 APOL6 AS3MT ASB8 BTBD19 C2orf15 C6orf132 CCAR1 CCP110 CCR4 CEP126 CEP43 COA7 CRPPA DARS1 DCP1A DENND4C DMXL1 DSEL
DSG3 DSN1 ELMOD1 EPB42 EXOC3-AS1 FADS1 FAM241A GALM GFPT1 GLB1L GMEB1 H2AC12 H4C3 H6PD HOOK3 JAKMIP2 KDSR KIF3B KNSTRN LAX1 LINC01551 LMAN2L LONP2 LSM10 LUC7L
LYRM4 MAGT1 MCM4 MCOLN2 METAP1 METTL27 MIXL1 MOG MRPS23 MTA3 NCF1 NUP205 NUP62 OSTF1 OSTM1 PCM1 PIGX PLSCR1 PNPLA3 POLR2D POTED PRRT3 PTPN14 PTPN2 RAB9A
RNF125 RNF14 RNF149 SACK1D SCIN SEMA3E SEPTIN14 SF3A1 SHISA9 SLC4A1 SMAGP SMIM7 SNAP47 SNX2 SRCAP STAR SWSAP1 SYAP1 TAGLN TAOK1 TECPR1 THRB TIMM50 TKFC TRIM38
TRIM72 TRMT10C TRMT2B TSPAN14 TTC19 TTL TTLL12 VSTM4 WDR82 WEE1 WFDC6 ZBTB37 ZNF417 ZNF426 ZNF708 ZNF878

Weak evidence from PAR-CLIP, PMID 20371350 (16):
HIC2, KLHL15, CNTLN, FLVCR1, TTPAL, UQCC6, LMNB1, PDE3A, MED26, ZNF277, COX5B, CKAP2L, DCAF10, RPS16, MAP2K6, FEN1

Weak evidence from PAR-CLIP, PMID 21572407 (8):
- SLC35E2B (solute carrier family 35 member E2B)
- ZBTB8A (zinc finger and BTB domain containing 8A)
- IRF2BP2 (interferon regulatory factor 2 binding protein 2)
- ZCCHC9 (zinc finger CCHC-type containing 9)
- NUFIP2 (nuclear FMR1 interacting protein 2)
- GOLIM4 (golgi integral membrane protein 4)
- PPIL1 (peptidylprolyl isomerase like 1)
- CCDC127 (coiled-coil domain containing 127)

Weak evidence from PAR-CLIP, PMID 22012620 (5):
ADO, FZD5, CRIM1, PGPEP1, FAM168B

Weak evidence from PAR-CLIP, PMID 22100165 (4):
ALG14, CLVS2, METRN, TLCD5

Weak evidence from PAR-CLIP, PMID 23446348 (8):
- FBXO27 (F-box protein 27)
- H2AC18 (H2A clustered histone 18)
- H2AC19 (H2A clustered histone 19)
- HAUS3 (HAUS augmin like complex subunit 3)
- IKZF3 (IKAROS family zinc finger 3)
- MNX1 (motor neuron and pancreas homeobox 1)
- NUDT3 (nudix hydrolase 3)
- PHTF2 (putative homeodomain transcription factor 2)

Weak evidence from PAR-CLIP, PMID 23592263 (8):
ARIH2, ZBTB35, LONRF1, UBXN2B, CALM2, LZIC, PCGF3, SMAD5

Weak evidence from PAR-CLIP, PMID 24398324 (3):
AGO2, CELSR3, TNRC6A

Weak evidence from PAR-CLIP, PMID 26701625 (3):
- PRR14L (proline rich 14 like)
- KDM6B (lysine demethylase 6B)
- MRPL4 (mitochondrial ribosomal protein L4)

Weak evidence from PAR-CLIP, PMID 27292025 (9):
RAP2C, GABARAP, STIM1, ZDHHC15, IBA57, NFIB, FBXL18, BKGD, MRPL51
